Extracellular cAMP-Adenosine Pathway Signaling: A Potential Therapeutic Target in Chronic Inflammatory Airway Diseases
Extracellular cAMP-Adenosine Pathway Signaling: A Potential Therapeutic Target in Chronic Inflammatory Airway Diseases. Enio Setsuo Arakaki Pacini, et al. Front Immunol. 2022;13:866097. PMC9038211, F1

Schematic representation of canonical and non-canonical pathways involved in extracellular adenosine formation in airway cells. Classically, extracellular adenosine is generated mainly via the dephosphorylation of ATP, ADP and AMP by the action of a series of ecto-enzymes. An alternative source of adenosine is the second messenger cAMP. In this scenario, intracellular cAMP synthetized by adenylyl cyclases can be transported to the extracellular compartment and sequentially metabolized into AMP and adenosine by ecto-PDE and CD73, respectively. Increased concentrations of adenosine activate adenosine receptors coupled to Gs or Gi proteins, which in turn regulates the activity of adenylyl cyclases leading to an increase or decrease in cAMP concentrations and stimulation of downstream effectors. AC, adenylyl cyclases; Gs, stimulatory G protein; Gi, inhibitory G protein; PDE, phosphodiesterase; PKA, cAMP-dependent protein kinase; EPAC, exchange protein directly activated by cAMP; CD39, NTPDase-1; CD73, ecto-5’-nucleotidases and Ecto-PDE, ecto-phosphodiesterase.
